Cysteine Metabolism in Thermotoga maritima MSB8
Subsystem of OptFlux repository model iTZ479, a genome-scale metabolic model of Thermotoga maritima MSB8. It holds 6 reactions and 6 genes.

- H+ + Mercaptopyruvate + Nicotinamide adenine dinucleotide - reduced => 3-Mercaptolactate + Nicotinamide adenine dinucleotide in the cytoplasm. 3-Mercaptolactate:NAD+ oxidoreductase irreversible (EC 1.1.1.27), encoded by TM_1867.
- Acetyl-CoA + L-Serine <=> O-Acetyl-L-serine + Coenzyme A in the cytoplasm. serine O-acetyltransferase (EC 2.3.1.30), encoded by TM_0666.
- O-Acetyl-L-serine + Hydrogen sulfide => Acetate + L-Cysteine + H+ in the cytoplasm. cysteine synthase (EC 2.5.1.47, 2.5.1.65), encoded by TM_0665 or TM_0882.
- 3-Sulfino-L-alanine + 2-Oxoglutarate + H+ => 3-Sulfinopyruvate + L-Glutamate in the cytoplasm. 3-sulfino-alanine transaminase (irreversible) (EC 2.6.1.1), encoded by TM_1698 or TM_1255.
- L-Glutamate + Mercaptopyruvate => 2-Oxoglutarate + L-Cysteine in the cytoplasm. cysteine transaminase irreversible, encoded by TM_1698 or TM_1255.
- L-Cysteate + 2-Oxoglutarate <=> 3-Sulfopyruvate + L-Glutamate in the cytoplasm. L-Cysteate:2-oxoglutarate aminotransferase (EC 2.6.1.1), encoded by TM_1698 or TM_1255.

Genes: TM_1698, TM_1255, TM_0665, TM_0882, TM_1867, TM_0666